Data on one enzyme class from the literature (BRENDA)

Morii, H.; Kiyonari, S.; Ishino, Y.; Koga, Y. A novel biosynthetic pathway of archaetidyl-myo-inositol via archaetidyl-myo-inositol phosphate from CDP-archaeol and D-glucose 6-phosphate in methanoarchaeon Methanothermobacter thermautotrophicus cells (2009), J. Biol. Chem., 284, 30766-30774.
Organisms: Methanothermobacter thermautotrophicus
Natural substrates and products: 1-archaetidyl-1D-myo-inositol 3-phosphate + H2O -> 1-archaetidyl-1D-myo-inositol + phosphate (the enzyme is involved in biosynthesis of archaetidyl-myo-inositol, a compound essential for glycolipid biosynthesis in archaea)
Substrates and products: 1-archaetidyl-1D-myo-inositol 3-phosphate + H2O -> 1-archaetidyl-1D-myo-inositol + phosphate
Inhibitors (-): phosphate (820 mM phosphate buffer inhibits)
Localisation: membrane

Enzyme: EC 3.1.3.B14: archaetidylinositol phosphate phosphatase.
BRENDA pathways: lipid metabolism
Morii 2009, Names used: AIP phosphatase